octacosanoyl-CoA + malonyl-CoA + H(+) = 3-oxo-triacontanoyl-CoA + CO2 + CoA
Rhea reaction RHEA:36807

Participants:
- octacosanoyl-CoA [montanoyl-CoA(4−)]: CHEBI:74141; formula C49H86N7O17P3S, charge -4; SMILES CCCCCCCCCCCCCCCCCCCCCCCCCCCC(=O)SCCNC(=O)CCNC(=O)[C@H](O)C(C)(C)COP(=O)([O-])OP(=O)([O-])OC[C@H]1O[C@@H](n2cnc3c(N)ncnc32)[C@H](O)[C@@H]1OP(=O)([O-])[O-]
- malonyl-CoA [malonyl-CoA(5−)]: CHEBI:57384; formula C24H33N7O19P3S, charge -5; SMILES CC(C)(COP(=O)([O-])OP(=O)([O-])OC[C@H]1O[C@@H](n2cnc3c(N)ncnc32)[C@H](O)[C@@H]1OP(=O)([O-])[O-])[C@@H](O)C(=O)NCCC(=O)NCCSC(=O)CC(=O)[O-]
- H(+) [hydron]: CHEBI:15378; formula H, charge 1; SMILES [H+]
- 3-oxo-triacontanoyl-CoA [3-oxotriacontanoyl-CoA(4−)]: CHEBI:74228; formula C51H88N7O18P3S, charge -4; SMILES CCCCCCCCCCCCCCCCCCCCCCCCCCCC(=O)CC(=O)SCCNC(=O)CCNC(=O)[C@H](O)C(C)(C)COP(=O)([O-])OP(=O)([O-])OC[C@H]1O[C@@H](n2cnc3c(N)ncnc32)[C@H](O)[C@@H]1OP(=O)([O-])[O-]
- CO2 [carbon dioxide]: CHEBI:16526; formula CO2, charge 0; SMILES O=C=O
- CoA [coenzyme A(4−)]: CHEBI:57287; formula C21H32N7O16P3S, charge -4; SMILES CC(C)(COP(=O)([O-])OP(=O)([O-])OC[C@H]1O[C@@H](n2cnc3c(N)ncnc32)[C@H](O)[C@@H]1OP(=O)([O-])[O-])[C@@H](O)C(=O)NCCC(=O)NCCS
Reaction SMILES (left to right): CCCCCCCCCCCCCCCCCCCCCCCCCCCC(=O)SCCNC(=O)CCNC(=O)[C@H](O)C(C)(C)COP(=O)([O-])OP(=O)([O-])OC[C@H]1O[C@@H](N2C=NC3=C2N=CN=C3N)[C@H](O)[C@@H]1OP(=O)([O-])[O-].CC(C)(COP(=O)([O-])OP(=O)([O-])OC[C@H]1O[C@@H](N2C=NC3=C2N=CN=C3N)[C@H](O)[C@@H]1OP(=O)([O-])[O-])[C@@H](O)C(=O)NCCC(=O)NCCSC(=O)CC(=O)[O-].[H+]>>CCCCCCCCCCCCCCCCCCCCCCCCCCCC(=O)CC(=O)SCCNC(=O)CCNC(=O)[C@H](O)C(C)(C)COP(=O)([O-])OP(=O)([O-])OC[C@H]1O[C@@H](N2C=NC3=C2N=CN=C3N)[C@H](O)[C@@H]1OP(=O)([O-])[O-].O=C=O.CC(C)(COP(=O)([O-])OP(=O)([O-])OC[C@H]1O[C@@H](N2C=NC3=C2N=CN=C3N)[C@H](O)[C@@H]1OP(=O)([O-])[O-])[C@@H](O)C(=O)NCCC(=O)NCCS
Status: approved, chemically balanced.
Gene Ontology function: GO:0009922 fatty acid elongase activity
Specific form of: a very-long-chain acyl-CoA + malonyl-CoA + H(+) = a very-long-chain 3-oxoacyl-CoA + CO2 + CoA (RHEA:32727)

Enzymes curated in Swiss-Prot (4 proteins, 4 organisms):
- Mus musculus (Mouse): Elovl4, Very long chain fatty acid elongase 4 (Q9EQC4; physiological direction left-to-right; experimental; PMID:24569140)
- Homo sapiens (Human): ELOVL4, Very long chain fatty acid elongase 4 (Q9GZR5; physiological direction left-to-right; by similarity)
- Macaca fascicularis (Crab-eating macaque) (Cynomolgus monkey): ELOVL4, Very long chain fatty acid elongase 4 (Q95K73; physiological direction left-to-right; by similarity)
- Macaca mulatta (Rhesus macaque): ELOVL4, Very long chain fatty acid elongase 4 (Q3S8M4; physiological direction left-to-right; by similarity)

Literature: PMID:24569140, PMID:18728184
